Reaction: dTDP-L-oleandrose + Avermectin B2a aglycone <-> dTDP + Avermectin B2a monosaccharide (SABIO-RK)